MNXR166093: reaction in the MetaNetX namespace

Reaction: L-lysyl-[lipoyl-carrier protein] (MNXM1090150) + (R)-lipoyl-5'-AMP (MNXM732889) = N(6)-[(R)-lipoyl]-L-lysyl-[lipoyl-carrier protein] (MNXM1090152) + AMP (MNXM728294)
Not balanced or not checked.

The same reaction in each source database:
- Rhea 20473: (R)-lipoyl-5'-AMP + L-lysyl-[lipoyl-carrier protein] = N(6)-[(R)-lipoyl]-L-lysyl-[lipoyl-carrier protein] + AMP + 2 H(+)
